Reaction: Benzyl cinnamate (MNXM1100075) + CoA (MNXM727276) = cinnamoyl-CoA (MNXM1372621) + benzyl alcohol (MNXM562)
Not balanced or not checked.
Compounds:
- Benzyl cinnamate (MNXM1100075; sabiorkM:30726)
- CoA (MNXM727276; chebi:57287), C21H32N7O16P3S, charge -4, SMILES CC(C)(COP(=O)([O-])OP(=O)([O-])OC[C@H]1O[C@@H](N2C=NC3=C2N=CN=C3N)[C@H](O)[C@@H]1OP(=O)([O-])[O-])[C@@H](O)C(=O)NCCC(=O)NCCS
- cinnamoyl-CoA (MNXM1372621; chebi:15463), C30H42N7O17P3S, charge 0, SMILES CC(C)(COP(=O)(O)OP(=O)(O)OC[C@H]1O[C@@H](N2C=NC3=C2N=CN=C3N)[C@H](O)[C@@H]1OP(=O)(O)O)[C@@H](O)C(=O)NCCC(=O)NCCSC(=O)C=CC1=CC=CC=C1
- benzyl alcohol (MNXM562; chebi:17987), C7H8O, charge 0, SMILES OCC1=CC=CC=C1

The same reaction in each source database:
- SABIO-RK: Cinnamoyl-CoA + Benzyl alcohol = Coenzyme A + Benzyl cinnamate

Names: benzyl alcohol O-benzoyltransferase
EC numbers: 2.3.1.196 (benzyl alcohol O-benzoyltransferase)
Source identifiers: SABIO-RK 14831
MetaNetX MNXR172650
